An enzyme

Reaction
[elongator tRNAMet]-cytidine34 + ATP + acetyl-CoA + H2O = CoA + [elongator tRNAMet]-N4-acetylcytidine34 + ADP + phosphate

Substrates
[elongator tRNAMet]-cytidine34; ATP; acetyl-CoA; H2O

Products
CoA; [elongator tRNAMet]-N4-acetylcytidine34; ADP; phosphate

The enzyme described above: tRNAMet cytidine acetyltransferase
EC 2.3.1.193
Class: Transferases > Acyltransferases > Transferring groups other than aminoacyl groups
Systematic name: acetyl-CoA:[elongator tRNAMet]-cytidine34 N4-acetyltransferase (ATP-hydrolysing)
Also called: YpfI; TmcA

Comment
The enzyme acetylates the wobble base cytidine34 of the CAU anticodon of elongation-specific tRNAMet. Escherichia coli TmcA strictly discriminates elongator tRNAMet from tRNAIle, which is structurally similar and has the same anticodon loop, mainly by recognizing the C27-G43 pair in the anticodon stem. The enzyme can use GTP in place of ATP for formation of N4-acetylcytidine [1].

Orthologs
tRNA(Met) cytidine acetyltransferase (tmcA, K06957): E. coli tmcA

History
EC 2.3.1.193 created 2011

References
Ikeuchi Y et al. The RNA acetyltransferase driven by ATP hydrolysis synthesizes N4-acetylcytidine of tRNA anticodon. EMBO J 27:2194-203 (2008) PMID:18668122
Chimnaronk S et al. RNA helicase module in an acetyltransferase that modifies a specific tRNA anticodon. EMBO J 28:1362-73 (2009) PMID:19322199
